Text mining of the figure suggests these Homo sapiens genes: ERCC6, RAD23B, XPC, POLI, XRCC5, XRCC6, NR4A2, PARP1, PARP2, ERCC8, DDB1, PRKDC, XRCC1, CUL4A, ERCC5, SIRT1, KAT8, XPA, ERCC1, XRCC4, NHEJ1, LIG4, SMC5, TERF2, MUS81, DNA2, EME1, SLX1A, RMI1, SLX4, TOP3A, MRE11, RMI2, TDP1, TDP2, FANCD2, BLM, FANCM, CLSPN, PLK1, MSH3, MSH2, WEE1, MSH6, PCNA, CHEK1, CUL1, BTRC, CDC25A, RBX1, SKP1, TAOK1, SMARCAL1, CDC25C, ATR, TIPIN, YWHAE, ATRIP, TIMELESS, UBR5, KAT5, PAXIP1, MDM2, ATM, TRIM28, CHEK2, MDC1, SOX4, MAPK3, RNF8, RAD18, HERC2, UBE2N, SSB, PIAS1, UIMC1, BARD1, RBBP8, USP11, BRCA1, BABAM1, FANCL, UBE2T, NRM

Caption: Pathway mapping into the human DDR network. DDR components are classified into four main subnetworks: 1) the GR subnetwork that includes the pathways MMR, BER, NER, HR repair, ssbRep, dissolution of joint DNA molecules (Holliday), ICL, and NHEJ; 2) response at RF subnetwork which includes proteins involved in the sensing and repair of damage at the RF; 3) the CHK subnetwork, and 4) response at DSB subnetwork including sensing the damage at DSB when the NHEJ pathway fails and ATM-based repair takes over. This subnetwork overlaps with the HR pathway, and the CHK subnetwork, which includes proteins involved in blocking DNA rereplication, cell cycle delay, cell cycle progression, and related cell cycle arrest as a consequence of response to damage. Interactions of these components are manually extracted from the literature and depicted in this illustration by numbers in brackets that correspond to the PubMed identifiers (supplementary text, Supplementary Material online).
Paper: Emergence and Evolutionary Analysis of the Human DDR Network: Implications in Comparative Genomics and Downstream Analyses. Aida Arcas, et al. Mol Biol Evol. 2014 Apr;31(4):940-961. PMC3969565, F1
Pathway figure: Emergence and Evolutionary Analysis of the Human DDR Network: Implications in Comparative Genomics and Downstream Analyses
